MNXR121025: reaction in the MetaNetX namespace

Reaction: NADH + 2-glutathionyl-2-methylbut-3-enoate + 2 H(+) = 2-glutathionyl-2-methylbut-3-enal + NAD(+) + H2O
Mass and charge balanced.

The same reaction in each source database:
- MetaCyc RXN-17594: 2-(glutathion-S-yl)-2-methylbut-3-enal + H2O + NAD+ => 2-(glutathion-S-yl)-2-methylbut-3-enoate + NADH + 2 H+
- Rhea 49608: 2-glutathionyl-2-methylbut-3-enal + NAD(+) + H2O = 2-glutathionyl-2-methylbut-3-enoate + NADH + 2 H(+)
- ModelSEED rxn47673: H2O + NAD + 2-(glutathion-S-yl)-2-methylbut-3-enal = NADH + 2 H+ + 2-(glutathion-S-yl)-2-methylbut-3-enoate
